Pathway: L-isoleucine biosynthesis
Organism: Methanococcus maripaludis (strain C7 / ATCC BAA-1331)

Class: Amino-acid biosynthesis

Sub-pathway: L-isoleucine from 2-oxobutanoate
Step 2 of 4: Ketol-acid reductoisomerase (NADP(+)), gene ilvC (MmarC7_1680), UniProt A6VJW0, EC 1.1.1.86
  (2R)-2,3-dihydroxy-3-methylbutanoate + NADP(+) = (2S)-2-acetolactate + NADPH + H(+) [RHEA:22068]
  (2R,3R)-2,3-dihydroxy-3-methylpentanoate + NADP(+) = (S)-2-ethyl-2-hydroxy-3-oxobutanoate + NADPH + H(+) [RHEA:13493]
  Cofactors: Mg(2+)
  Function: Involved in the biosynthesis of branched-chain amino acids (BCAA). Catalyzes an alkyl-migration followed by a ketol-acid reduction of (S)-2-acetolactate (S2AL) to yield (R)-2,3-dihydroxy-isovalerate. In the isomerase reaction, S2AL is rearranged via a Mg-dependent methyl migration to produce 3-hydroxy-3-methyl-2-ketobutyrate (HMKB). In the reductase reaction, this 2-ketoacid undergoes a metal-dependent reduction by NADPH to yield (R)-2,3-dihydroxy-isovalerate.
  Evidence for the pathway: by sequence model
Step 3 of 4: Dihydroxy-acid dehydratase, gene ilvD (MmarC7_1320), UniProt A6VIV7, EC 4.2.1.9
  (2R)-2,3-dihydroxy-3-methylbutanoate => 3-methyl-2-oxobutanoate + H2O [RHEA:24809]
  (2R,3R)-2,3-dihydroxy-3-methylpentanoate => (S)-3-methyl-2-oxopentanoate + H2O [RHEA:27694]
  Cofactors: [2Fe-2S] cluster, Mg(2+)
  Function: Functions in the biosynthesis of branched-chain amino acids. Catalyzes the dehydration of (2R,3R)-2,3-dihydroxy-3-methylpentanoate (2,3-dihydroxy-3-methylvalerate) into 2-oxo-3-methylpentanoate (2-oxo-3-methylvalerate) and of (2R)-2,3-dihydroxy-3-methylbutanoate (2,3-dihydroxyisovalerate) into 2-oxo-3-methylbutanoate (2-oxoisovalerate), the penultimate precursor to L-isoleucine and L-valine, respectively.
  Evidence for the pathway: by sequence model
